A human signalling or metabolic network element (an asterisk marks a variant)

Definition:
TGFA* -> EGFR -> PLCG -> IP3 -> (Ca2+,DAG) -> PKC -> ELK1

Steps:
(1) TGFA* activates EGFR.
(2) EGFR activates PLCG (PLCG1, PLCG2).
(3) PLCG leads to IP3 (D-myo-Inositol 1, 4, 5-trisphosphate).
(4) IP3 leads to (Ca2+,DAG) (Calcium cation, Diacylglycerol).
(5) (Ca2+,DAG) activates PKC (PRKCA, PRKCB, PRKCG).
(6) PKC activates ELK1.

Variants:
7039v1 (TGFA*)  TGFA overexpression

Metabolites:
D-myo-Inositol 1,4,5-trisphosphate (C01245)
Calcium cation (C00076)
Diacylglycerol (C00165)

Genes:
TGFA; transforming growth factor alpha (GeneID 7039)
EGFR; epidermal growth factor receptor (GeneID 1956)
PLCG1; phospholipase C gamma 1 (GeneID 5335)
PLCG2; phospholipase C gamma 2 (GeneID 5336)
PRKCA; protein kinase C alpha (GeneID 5578)
PRKCB; protein kinase C beta (GeneID 5579)
PRKCG; protein kinase C gamma (GeneID 5582)
ELK1; ELK1, ETS transcription factor (GeneID 2002)

This network is TGFA-overexpression to PLCG-PKC signaling pathway.
KEGG network element N00228, Homo sapiens
Type: Variant

Network maps:
Hepatocellular carcinoma (nt06263)
Calcium signaling (cancer) (nt06220)

Pathways:
Hepatocellular carcinoma (hsa05225)

Diseases:
Hepatocellular carcinoma (H00048)

References:
Breuhahn K et al. Dysregulation of growth factor signaling in human hepatocellular carcinoma. Oncogene 25:3787-800 (2006) doi:10.1038/sj.onc.1209556
